Organism: Homo sapiens
Source: miRTarBase
Content: experimentally tested microRNA to target interactions; genes are those of the organism named

Weak evidence from HITS-CLIP, PMID 19536157 (7):
- LSAMP (limbic system associated membrane protein)
- MSX2 (msh homeobox 2)
- MON1B (MON1 vesicular trafficking associated B)
- GPSM2 (G protein signaling modulator 2)
- TMEM151B (transmembrane protein 151B)
- UFL1 (UFM1 specific ligase 1)
- MTF2 (metal response element binding transcription factor 2)

Weak evidence from HITS-CLIP, PMID 23313552 (6):
- IRS2 (insulin receptor substrate 2)
- KMT2A (lysine methyltransferase 2A)
- MTDH (metadherin)
- PARP15 (poly(ADP-ribose) polymerase family member 15)
- RPL22 (ribosomal protein L22)
- SEC24A (SEC24 homolog A, COPII component)

Weak evidence from HITS-CLIP, PMID 23824327 (20):
- CAMK2N1 (calcium/calmodulin dependent protein kinase II inhibitor 1)
- INTS2 (integrator complex subunit 2)
- C1orf87 (chromosome 1 open reading frame 87)
- HIP1 (huntingtin interacting protein 1)
- ITPKC (inositol-trisphosphate 3-kinase C)
- MUC4 (mucin 4, cell surface associated)
- NODAL (nodal growth differentiation factor)
- SLC25A45 (solute carrier family 25 member 45)
- PAPOLA (poly(A) polymerase alpha)
- PIGS (phosphatidylinositol glycan anchor biosynthesis class S)
- TRIM63 (tripartite motif containing 63)
- RALY (RALY heterogeneous nuclear ribonucleoprotein)
- MICA (MHC class I polypeptide-related sequence A)
- FBXO44 (F-box protein 44)
- UPF3A (UPF3A regulator of nonsense mediated mRNA decay)
- TRPC4AP (transient receptor potential cation channel subfamily C member 4 associated protein)
- ADPRH (ADP-ribosylarginine hydrolase)
- BACE2 (beta-secretase 2)
- MFSD6 (major facilitator superfamily domain containing 6)
- KLHL9 (kelch like family member 9)

Weak evidence from HITS-CLIP, PMID 27418678 (1):
ATXN7L1

Weak evidence from PAR-CLIP, PMID 20371350 (2):
ZNF516, CBX6

Weak evidence from PAR-CLIP, PMID 21572407 (5):
- PRKACB (protein kinase cAMP-activated catalytic subunit beta)
- SELENOI (selenoprotein I)
- SUN2 (Sad1 and UNC84 domain containing 2)
- CHIC1 (cysteine rich hydrophobic domain 1)
- GFPT1 (glutamine--fructose-6-phosphate transaminase 1)

Weak evidence from PAR-CLIP, PMID 22012620 (4):
- CACUL1 (CDK2 associated cullin domain 1)
- EZR (ezrin)
- MKNK2 (MAPK interacting serine/threonine kinase 2)
- TMEM200C (transmembrane protein 200C)

Weak evidence from PAR-CLIP, PMID 22100165 (2):
- ZNF25 (zinc finger protein 25)
- KDM6A (lysine demethylase 6A)

Weak evidence from PAR-CLIP, PMID 22291592 (1):
INO80B

Weak evidence from PAR-CLIP, PMID 23446348 (2):
RPS4X, SSR1

Weak evidence from PAR-CLIP, PMID 23592263 (8):
- DDX39B (DExD-box helicase 39B)
- CCNT1 (cyclin T1)
- TMBIM6 (transmembrane BAX inhibitor motif containing 6)
- PPP1R16B (protein phosphatase 1 regulatory subunit 16B)
- ANKRD33B (ankyrin repeat domain 33B)
- TMOD3 (tropomodulin 3)
- ZNF776 (zinc finger protein 776)
- PPP1R15B (protein phosphatase 1 regulatory subunit 15B)

Weak evidence from PAR-CLIP, PMID 24398324 (1):
EPHA2

Weak evidence from PAR-CLIP, PMID 26701625 (9):
AMOTL2 PLEKHM1 EIF4H BDH1 B4GALNT1 TRIM41 MNT MIER2 SESN1

Weak evidence from PAR-CLIP, PMID 27292025 (4):
- AGO2 (argonaute RISC catalytic component 2)
- SLC25A25 (solute carrier family 25 member 25)
- RPS6KL1 (ribosomal protein S6 kinase like 1)
- CEP57 (centrosomal protein 57)

microRNA: hsa-miR-3660
